Organism: Saccharomyces cerevisiae S288C
Source: YHTP2008, clusters from affinity purification and mass spectrometry

Subunits:
CSL4
DIS3
LRP1
MTR3
RRP4
RRP40
RRP42
RRP43
RRP45
RRP46
RRP6
SKI3
SKI6
SKI7
SRP1
YNR024W

Related known complex: Exosome complex

Complex: High-throughput cluster 15